Pathway: GPCR_HCC (part 2 of 2)
Organism: Homo sapiens
SIGNOR pathway: SIGNOR-GPCR_HCC

Causal relations, from stimulus to outcome:
- LPAR6 [receptor] up-regulates the activity of GNA13 by binding.
  Evidence (PMID 31160049; Homo sapiens, HEK-293A cell; GPCR-Ga dataset): Here we systematically quantified ligand-induced interactions between 148 GPCRs and all 11 unique G alpha subunit C-termini. For each receptor, we probed chimeric G alpha subunit activation via a transforming growth factor-alpha (TGF alpha) shedding response in HEK293 cells lacking endogenous Gq/11- and G12/13- signaling.   We defined positive coupling if any member of the subfamily scored LogRAi ≥ -1 and negative coupling if all of the members scored LogRAi < -1 (Figure 3A-B). ROC analysis gives AUC = 0.78 (Figure S4A) when considering high-confidence known coupling data and suggested a threshold of LogRAi ≥ -1.0 for defining true couplings.   The score associated to this interaction has a LogRAi ≥ -1.0.
- GCGR (Glucagon receptor) [receptor] up-regulates the activity of GNAS by binding.
  Evidence (PMID 12626323; Homo sapiens): Glucagon signals through its receptor on the cell surface (Fig.1). The binding of glucagon to the extracellular loops of the glucagon receptor results in conformational changes of the latter, leading to subsequent activation of the coupled G proteins. At least two classes of G proteins are known to be associated with and involved in the signal transduction of the glucagon receptor, namely Gsα and Gq. The activation of Gsα leads to activation of adenylate cyclase, increase in intracellular cAMP levels, and subsequent activation of protein kinase A (PKA).
- CXCR4 (C-X-C chemokine receptor type 4) [receptor] up-regulates the activity of GNAI1 by binding.
  Evidence (PMID 33073183; Homo sapiens, HEK-293 cell): Using this model, we have reported that CXCL12 activates Gi1, Gi2, or Gi3 heterotrimeric G proteins in a concentration-dependent manner
- CXCR4 [receptor] up-regulates the activity of GNAI2 by binding.
  Evidence (PMID 33073183; Homo sapiens, HEK-293 cell): Using this model, we have reported that CXCL12 activates Gi1, Gi2, or Gi3 heterotrimeric G proteins in a concentration-dependent manner
- CXCR4 [receptor] up-regulates the activity of GNAI3 by binding.
  Evidence (PMID 33073183; Homo sapiens, HEK-293 cell): Using this model, we have reported that CXCL12 activates Gi1, Gi2, or Gi3 heterotrimeric G proteins in a concentration-dependent manner
- PTCH1 (Protein patched homolog 1) [receptor] down-regulates the activity of SMO [receptor] by binding.
  Evidence (PMID 14556242; Homo sapiens): In the responding cell, active Hedgehog binds to its receptor Patched, a 12-pass transmembrane protein, which frees Smoothened, an adjacent 7-pass transmembrane protein, for downstream signaling.Thus, a balance is created by the antagonism of Hedgehog and Patched, whose relative concentrations alternate with respect to each other.
- SMO (Protein smoothened) [receptor] up-regulates the activity of GNAI2 by binding.
  Evidence (PMID 16885213; Mus musculus, MEF cell): Using this assay we determined that mouse Smo couples to all members of the Gi family but does not couple to those of other G protein families.
  Evidence (PMID 23074268; Homo sapiens): it was proposed that Smo might signal through activation of Gi proteins to reduce PKA activity.
- SMO [receptor] up-regulates GNAI1 by binding.
  Evidence (PMID 16885213; Mus musculus, MEF cell): We found that Smo, by virtue of what appears to be constitutive activity, activates all members of the G(i) family but does not activate members of the G(s), G(q), and G(12) families. The activation is suppressed by cyclopamine and other inhibitors of Hedgehog signaling and is enhanced by the Smo agonist purmorphamine.
- LPR5/6 (complex: LRP5, LRP6) [receptor] down-regulates the activity of GSK3B/Axin/APC (complex) by binding.
  Evidence (PMID 19107203; Homo sapiens; PPPSPxS motif in LRP6/5 must be phosphorylated.): These observations demonstrate that phosphorylated lrp6/5 both recruits and directly inhibits gsk3beta using two distinct portions of its cytoplasmic sequence. binding of wnts to the coreceptors frizzled and lrp6/5 leads to phosphorylation of pppspxs motifs in the lrp6/5 intracellular region and the inhibition of gsk3beta bound to the scaffold protein axin.
- Frizzled (protein family: FZD9, FZD6, FZD7, FZD5, FZD2, FZD8, FZD3, FZD4, FZD10, FZD1) [receptor] up-regulates DVL1 by binding.
  Evidence (PMID 19279717): Wnt signaling is transduced through Fz independent of LRP5/6 leading to the activation of Dsh.
- Frizzled (protein family) [receptor] up-regulates the activity of CTNNB1 (indirect).
  Evidence (PMID 18697834): […] we suggest that Wnt1, Wnt3a and Wnt5a result in the accumulation of Act-β-Cat
- GNAI2 (Guanine nucleotide-binding protein G(i) subunit alpha-2) down-regulates Cell_migration (phenotype).
  Evidence (PMID 20054866; Homo sapiens, HuH-7 cell): GNAI2 can significantly inhibit HCC cell migration and invasion
- GNAI3 (Guanine nucleotide-binding protein G(i) subunit alpha-3) down-regulates the activity of Adenylate_cyclase (protein family) by binding.
  Evidence (PMID 19703466; Homo sapiens): Adenylate cyclase is regulated by stimulatory hormones through Gs(alpha s beta gamma) and inhibitory hormones through Gi(alpha i beta gamma)
- GNA11 (Guanine nucleotide-binding protein subunit alpha-11) up-regulates the activity of PLCB1 by binding.
  Evidence (PMID 27515033; Homo sapiens): TRH-R1 receptor, which is coupled to Gq/11 protein, activates phospholipase C, mobilizes calcium and activates protein kinase C.
- GNAQ (Guanine nucleotide-binding protein G(q) subunit alpha) up-regulates PLCB1 by binding.
  Evidence (PMID 8245028; Homo sapiens): The beta- but not the gamma- and delta-type isozymes of inositol phospholipid-specific phospholipase c (plc) are activated by g protein alpha q and beta gamma subunits.
- GNAS (Guanine nucleotide-binding protein G(s) subunit alpha isoforms short) up-regulates the activity of Adenylate_cyclase (protein family) by binding.
  Evidence (PMID 17652154; Homo sapiens): Because adenylyl cyclases are directly activated by G(s)alpha and the carboxyl termini of the various Galpha proteins determine their receptor coupling specificity, we proposed a set of chimeric G(s)alpha where the COOH-terminal five amino acids are replaced by those of other Galpha proteins and used these to dissect the potential Galpha linked to a given GPCR
- GNAI1 (Guanine nucleotide-binding protein G(i) subunit alpha-1) down-regulates the activity of Adenylate_cyclase (protein family) by binding.
  Evidence (PMID 15922020; Homo sapiens): Activation of receptors coupled to inhibitory G proteins (Galpha i/o) has opposing consequences for cyclic AMP accumulation and the activity of cyclic AMP-dependent protein kinase, depending on the duration of stimulation. Acute activation inhibits the activity of adenylate cyclase, thereby attenuating cyclic AMP accumulation; in contrast, persistent activation of Galpha i/o-coupled receptors produces a paradoxical enhancement of adenylate cyclase activity, thus increasing cyclic AMP accumulation when the action of the inhibitory receptor is terminated.
- hsa-miR-122-5p (microRNA) represses the expression of MET [receptor] by post transcriptional regulation.
  Evidence (PMID 25965999; Homo sapiens, Hep-G2 cell): These results show that miR-122 directly inhibits c-Met translation by targeting the 3'UTR region.
- NFE2L2 (Nuclear factor erythroid 2-related factor 2) [nuclear factor] increases the expression of HMOX1 by transcriptional regulation.
  Evidence (PMID 24024136; Homo sapiens): In both models, the inducer-modified and Nrf2-bound Keap1 is inactivated and, consequently, newly synthesized Nrf2 proteins bypass Keap1 and translocate into the nucleus, bind to the ARE and drive the expression of Nrf2 target genes such as NAD(P)H quinone oxidoreductase 1 (NQO1), heme oxygenase 1 (HMOX1), glutamate-cysteine ligase (GCL) and glutathione S transferases (GSTs).
- NFE2L2 [nuclear factor] represses the expression of GSTA1 by transcriptional regulation (indirect).
  Evidence (PMID 22459801; Homo sapiens): Different expression pattern of Nrf2 regulated genes in end-stage liver disease samples were observed: glutamate-cysteine ligase (GCLC) and glutathione-S-transferase A1 (GSTA1) were significantly down-regulated in most liver disease groups, whereas heme oxidase 1 (HMOX1) and NAD(P)H dehydrogenase [quinone] 1 (NQO1) were not significantly suppressed.
- NFE2L2 [nuclear factor] increases the expression of NQO1 by transcriptional regulation (indirect).
  Evidence (PMID 8962164; Homo sapiens): These results indicated that hARE-mediated expression of the NQO1 gene and its induction by xenobiotics and antioxidants are mediated by Nrf1 and Nrf2.
- TGFBR1 (TGF-beta receptor type-1) [receptor] up-regulates the activity of SMAD2 by phosphorylation at Ser467 (SVRCSSMs), Ser465 (SPSVRCSsMS).
  Evidence (PMID 9346908; Chlorocebus aethiops): Recently, it was demonstrated that Smad2 interacts transiently with and is a direct substrate of the transforming growth factor-beta (TGF-beta) type I receptor, TbetaRI. Phosphorylation sites on Smad2 were localized to a carboxyl-terminal fragment containing three serine residues at positions 464, 465, and 467. These results indicate that receptor-dependent phosphorylation of Smad2 on serines 465 and 467 is required in mammalian cells to permit association with Smad4 and to propagate TGF-_ signals.
  Evidence (PMID 9346908; Chlorocebus aethiops, COS-1 cell): Recently, it was demonstrated that Smad2 interacts transiently with and is a direct substrate of the transforming growth factor-_ (TGF-_) type I receptor, T_RI. Phosphorylation sites on smad2 were localized to a carboxyl-terminal fragment containing three serine residues at positions 464, 465, and 467. In this report, we show that T_RI specifically phosphorylates Smad2 on serines 465 and 467.These results indicate that receptor-dependent phosphorylation of Smad2 on serines 465 and 467 is required in mammalian cells to permit association with Smad4 and to propagate TGF-_ signals.
- TGFBR1 [receptor] up-regulates the activity of SMAD3 by phosphorylation at Ser423 (SPSIRCSsVS), Ser425 (SIRCSSVs).
  Evidence (PMID 19458083; Mus musculus, Mv1Lu cell, C2C12 cell): A major event leading to smad3 activation is the tgf-beta-induced, tbetari-mediated phosphorylation at two c-terminal serine residues, ser-423 and ser-425, which triggers dissociation of smad3 from its receptors to form a complex with smad4 and accumulate in the nucleus
  Evidence (PMID 19458083; Mus musculus, Mv1Lu cell, C2C12 cell): A major event leading to Smad3 activation is the TGF-beta-induced, TbetaRI-mediated phosphorylation at two C-terminal serine residues, Ser-423 and Ser-425, which triggers dissociation of Smad3 from its receptors to form a complex with Smad4 and accumulate in the nucleus
- DVL1 (Segment polarity protein dishevelled homolog DVL-1) down-regulates the activity of GSK3B/Axin/APC (complex) by binding.
  Evidence (PMID 20837657; Homo sapiens): In canonical wnt signaling, dsh phosphorylation inhibits the apcaxingsk3 complex, leading to beta-catenin stabilization.
- PDPK1 (3-phosphoinositide-dependent protein kinase 1) up-regulates the activity of AKT (protein family) by phosphorylation at Thr308 (KDGATMKtFCGTPEY).
  Evidence (PMID 15718470; Homo sapiens): Akt/PKB activation requires the phosphorylation of Thr308 in the activation loop by the phosphoinositide-dependent kinase 1 (PDK1) and Ser473 within the carboxyl-terminal hydrophobic motif by an unknown kinase.
  Evidence (PMID 15743829; Homo sapiens): 3-phosphoinositide-dependent kinase 1 (PDK1) phosphorylates the activation loop of a number of protein serine/threonine kinases of the AGC kinase superfamily, including protein kinase B (PKB; also called Akt),
  Evidence (PMID 12808134; Mus musculus): Akt1 and akt2 are phosphorylated and activated by the protein kinase pdk1 at thr-308 or thr-309, respectively, in the activation t-loop, and further activation occurs through phosphorylation at ser-473 or ser-474, respectively. In this paper, we demonstrate that this is indeed the case, and report the purification and initial characterization of a 3 phosphoinositide-dependent protein kinase, pdk1, which activates pkb by phosphorylating it at thr308. Akt is directly phosphorylated and activated by pdk1. Akt/pkb activation requires the phosphorylation of thr308 in the activation loop by the phosphoinositide-dependent kinase 1 (pdk1).
- GNA14 (Guanine nucleotide-binding protein subunit alpha-14) up-regulates the activity of PLCB1 by binding.
  Evidence (PMID 1334487; Chlorocebus aethiops, COS-7 cell): This suggests that both Gal4 and Gal6 can activate PLC b1.
- GSTA1 (Glutathione S-transferase A1) up-regulates Proliferation (phenotype) (indirect).
  Evidence (PMID 29928434; Homo sapiens, A-549 cell): Accordingly, downregulation of GSTA1 suppressed tumor growth. In conclusion, GSTA1 plays an important role in regulation of cell proliferation and cell apoptosis in A549 cell line.
- HMOX1 (Heme oxygenase 1) up-regulates Proliferation (phenotype) (indirect).
  Evidence (PMID 17148680; Homo sapiens, melanoma cell): Here we investigated the effects of HO-1 overexpression in murine and human melanoma cells. The most important findings of our study are that 1) overexpression of HO-1 augments the proliferation [.]
- NQO1 (NAD(P)H dehydrogenase [quinone] 1) up-regulates Proliferation (phenotype) (indirect).
  Evidence (PMID 28599455; Homo sapiens, KKU-100 cell): The results demonstrated that NQO1 siRNA-mediated knockdown effectively impaired colony formation capacity, induced cell cycle arrest at the G1 phase and suppressed migration of KKU-100 cells.
  Evidence (PMID 20226854; Homo sapiens, melanoma cell line): More importantly, our results also indicate that NF-kappaB p50 correlates with the expression of NQO1 and mediates its role in the proliferation of melanoma cells.
- GNA15 (Guanine nucleotide-binding protein subunit alpha-15) up-regulates the activity of PLCB1 by binding.
  Evidence (PMID 1334487; Chlorocebus aethiops, COS-7 cell): This suggests that both Gal4 and Gal6 can activate PLC b1.
- CTNNB1 (Catenin beta-1) up-regulates the activity of Metastasis (phenotype) (indirect).
  Evidence (PMID 17420453; Mus musculus, mammary gland tumor cell line): Overexpression of ERp5 promotes both in vitro migration and invasion and in vivo metastasis of breast cancer cells.
- CTNNB1 up-regulates Cell_migration (phenotype) (indirect).
  Evidence (PMID 15480989; Homo sapiens, HuH-7 cell): These observations suggest that the Wnt/β-catenin signal transduction pathway is involved much more commonly in the molecular pathogenesis of HCC than previously recognized because FZD7 overexpression occurred early in the disease process, stabilized wild-type β-catenin levels, and contributed to enhanced tumor cell migration.
- CTNNB1 up-regulates the activity of TCF4 [nuclear factor] by binding.
  Evidence (PMID 11713476; Homo sapiens, HEK-293 cell): beta-catenin interacts with the TCF/Lef family transcription factors.
- CTNNB1 up-regulates the activity of LEF1 [nuclear factor] by binding.
  Evidence (PMID 21078818; Homo sapiens): Phosphorylated lrp5/6 leads to inhibition of the so-called beta-catenin destruction complex (which includes axin, gsk3, dvl, ck1, and the tumor suppressor adenomatous polyposis coli), resulting in the stabilization and translocation of beta-catenin in the nucleus, where it activates target genes through binding to tcf/lef transcription factors.
  Evidence (PMID 23151663; Homo sapiens): Upon wnt activation, cytoplasmic beta-catenin is stabilized and enters the nucleus, where it associates with transcription factors, notably tcf (t cell factor) and lef (lymphoid enhancer-binding factor), to regulate the transcription of target genes. Thus beta-catenin regulates gene expression by direct interaction with transcription factors such as lef-1, providing a molecular mechanism for the transmission of signals, from cell-adhesion components or wnt protein to the nucleus.
- CTNNB1 up-regulates Proliferation (phenotype) (indirect).
  Evidence (PMID 18697834; Homo sapiens): we showed that β-catenin, a key component of the canonical Wnt-signalling cascade, is present in quiescent satellite cells in the inactive form, but subsequently becomes activated following satellite-cell activation. This observation suggests that the proliferation initiated by the Wnt-signalling cascade does not have to rely on transcription of β-catenin, but rather on activation of this protein, which is already present within the quiescent satellite cells.
  Evidence (PMID 23645839; Homo sapiens): For example, prostaglandin E2 (PGE2), 1 of the major metabolites downstream of both COX-1 and COX-2, has been shown to activate β-catenin–dependent signaling in hematopoietic stem cells (HSCs) and promote HSC expansion
- GRB2 (Growth factor receptor-bound protein 2) up-regulates the activity of SOS1 by relocalization.
  Evidence (PMID 10570290; Homo sapiens, U-937 cell; GRB2 associated guanine nucleotide exchange factor Sos activates Ras through the exchange of GDP for GTP): Grb2 binds and activates sos, which then activates ras, and this activates p110 independently of p85.
- GNA12 (Guanine nucleotide-binding protein subunit alpha-12) represses the expression of hsa-miR-122-5p (microRNA) by post transcriptional regulation (indirect).
  Evidence (PMID 25965999; Homo sapiens, Hep-G2 cell): Our data indicates that Gα12 overexpressed in liver cancer mostly greatly dysregulates the expression of miR-122.
- GNA12 up-regulates the activity of MET [receptor] (indirect).
  Evidence (PMID 25965999; Homo sapiens, Hep-G2 cell): All of these results indicate that increased levels of Gα12 causes the induction of c-Met by deregulating miR-122.
- GAB1 (GRB2-associated-binding protein 1) up-regulates PI3K (complex) by binding.
  Evidence (PMID 11043767; Homo sapiens): We have shown that gab1 colocalizes pi3k with sh2 domain-containing inositol phosphatase (ship) and shp2, two enzymes that regulate pi3k-dependent signaling. The src homology 2 (sh2) domain of the phosphatidylinositol 3-kinase (pi3k) regulatory subunit binds gab1 in a phosphorylation-independent manner. Moreover, the regulatory subunit of pi3k can mediate the association of gab1 and receptor protein-tyrosine kinases including the insulin, egf, and ngf receptors, all of which phosphorylate gab1.
- GNA13 (Guanine nucleotide-binding protein subunit alpha-13) up-regulates RHOA by binding.
  Evidence (PMID 23450633; Homo sapiens): Ga12/13 recruitment of rho-gefs causes rhoa activation and f-actin assembly, which promotes lats1/lat2 inactivation by an unknown, but myosin-independent mechanism.
- PLCB1 (1-phosphatidylinositol 4,5-bisphosphate phosphodiesterase beta-1) up-regulates the quantity of 1,2-diacyl-sn-glycerol (small molecule) by chemical modification.
  Evidence (PMID 23880553; in vitro): Phospholipase C (PLC) enzymes convert phosphatidylinositol-4,5-bisphosphate into the second messengers diacylglycerol and inositol-1,4,5-triphosphate.
- GSK3B/Axin/APC (complex: AXIN1, APC, GSK3B) down-regulates the activity of CTNNB1 by phosphorylation at Ser37 (YLDSGIHsGATTTAP), Thr41 (GIHSGATtTAPSLSG), Ser33 (QQQSYLDsGIHSGAT).
  Evidence (PMID 11955436; Homo sapiens): Wnt regulation of beta-catenin degradation is essential for development and carcinogenesis. beta-catenin degradation is initiated upon amino-terminal serine/threonine phosphorylation, which is believed to be performed by glycogen synthase kinase-3 (GSK-3) in complex with tumor suppressor proteins Axin and adnomatous polyposis coli (APC).
- PI3K (complex: PIK3R1, PIK3CA) up-regulates the quantity of PIP3 (small molecule) [receptor] by chemical modification.
  Evidence (PMID 12040186; Homo sapiens): The activated PI3K converts the plasma membrane lipid phosphatidylinositol-4,5-bisphosphate [PI(4,5)P2] to phosphatidylinositol-3,4,5-trisphosphate [PI(3,4,5)P3].
  Evidence (PMID 24647478; Homo sapiens): Stimulation of tyrosine kinase receptors initiates a signaling cascade that activates pi3k. Activated pi3k uses pip2 to generate pip3, 24647478
- AKT (protein family: AKT1, AKT2, AKT3) up-regulates TERT by phosphorylation at Ser824 (AVRIRGKsYVQCQGI), Ser227 (GARRRGGsASRSLPL).
  Evidence (PMID 10224060; Homo sapiens): Akt kinase enhances human telomerase activity through phosphorylation of htert subunit as one of its substrate proteins.
- AKT (protein family) up-regulates Survival (phenotype) (indirect).
  Evidence (PMID 16288293; Homo sapiens): Akt promotes both cell growth and cell survival by inactivating its downstream substrates including GSK3, BAD, FOXO and TSC2.
- Adenylate_cyclase (protein family: ADCY6, ADCY3, ADCY9, ADCY5, ADCY8, ADCY7, ADCY2, ADCY1, ADCY4, ADCY10) up-regulates the quantity of 3',5'-cyclic AMP (small molecule) by chemical modification.
  Evidence (PMID 11376933; Homo sapiens): To date, ten different mammalian isoforms of adenylyl cyclase (AC) have been cloned and characterized. Each isoform has its own distinct tissue distribution and regulatory properties, providing possibilities for different cells to respond diversely to similar stimuli. The product of the enzymatic reaction catalyzed by ACs, cyclic AMP (cAMP) has been shown to play a crucial role for a variety of fundamental physiological cell functions ranging from cell growth and differentiation, to transcriptional regulation and apoptosis.
- 3',5'-cyclic AMP (small molecule) up-regulates PRKACA by chemical activation.
  Evidence (PMID 16293724; Homo sapiens): Pge2 receptors are coupled to the G protein Gs, which causes accumulation of cyclic adenosine monophosphate (cAMP) and activates protein kinase a (PKA), we confirmed that PGE2 treatment or transfection of cells with the active catalytic subunit of PKA also stimulated the activity of a cAMP-responsive-element driven reporter gene (CRE-luc).
- 1,2-diacyl-sn-glycerol (small molecule) up-regulates PRKCA by chemical activation.
  Evidence (PMID 18593525; Homo sapiens): The increases in the membrane levels of nacholeate itself and of dag induce a translocation and overexpression of protein kinase c (pkc) and subsequent reductions of cyclin d, cyclin-dependent kinases 4 and 6 (cdks 4 and 6), hypophosphorylation of the retinoblastoma protein, inhibition of e2f1 and knockdown of dihydrofolate reductase (dhfr) impairing dna synthesis.
- TERT (Telomerase reverse transcriptase) up-regulates Immortality (phenotype) (indirect).
  Evidence (PMID 11327115): Telomerase is tightly repressed in the vast majority of normal human somatic cells but becomes activated during cellular immortalization and in cancers
- RHOA (Transforming protein RhoA) up-regulates the activity of ROCK1 by binding.
  Evidence (PMID 25010901; Homo sapiens): Rho-associated coiled-coil containing kinases (ROCK) were originally identified as effectors of the RhoA small GTPase
- SMAD3 up-regulates the activity of SMAD4 by binding.
  Evidence (PMID 9843571; Homo sapiens): TGF-² treatment initiates a kinase cascade that results in the phosphorylation of Smad3, followed by its heteromerization with Smad4 and subsequent translocation into the nucleus.
- SOS1 (Son of sevenless homolog 1) up-regulates the activity of HRAS as a guanine nucleotide exchange factor.
  Evidence (PMID 23132018; Homo sapiens): The enhancement of H-Ras GTP levels induced by oncogenic K-Ras was abrogated when the expression of endogenous Sos was suppressed, implicating Sos as an essential intermediate in the cross talk between oncogenic K-Ras and WT H-Ras.
- SMAD2 up-regulates the activity of SMAD4 by binding; regulator modified by phosphorylation:Ser465;Ser467.
  Evidence (PMID 11274206; Homo sapiens): the receptor-regulated Smad, such as Smad2, forms a heterocomplex with the co-mediator Smad, Smad4
- TCF4 (Transcription factor 4) [nuclear factor] increases the expression of MYC [nuclear factor] by transcriptional regulation.
  Evidence (PMID 18852287; Homo sapiens): Association of c-Jun, β-catenin, and TCF4 specifically with the downstream enhancer underlies mitogen stimulation of c-Myc transcription.
- LEF1 (Lymphoid enhancer-binding factor 1) [nuclear factor] up-regulates Proliferation (phenotype) (indirect).
  Evidence (PMID 17081971; Homo sapiens): The interaction of beta-catenin with the N terminus of tcf/lef transiently converts it into an activator, translating the Wnt signal into the transient transcription of Tcf target genes. The Wnt pathway has distinct transcriptional outputs, which are determined by the identity of the responding cell, and range from cell proliferation and survival to the terminal differentiation of postmitotic cells.
- LEF1 [nuclear factor] up-regulates Survival (phenotype) (indirect).
  Evidence (PMID 17081971; Homo sapiens): The interaction of beta-catenin with the N terminus of tcf/lef transiently converts it into an activator, translating the Wnt signal into the transient transcription of Tcf target genes. The Wnt pathway has distinct transcriptional outputs, which are determined by the identity of the responding cell, and range from cell proliferation and survival to the terminal differentiation of postmitotic cells.
- LEF1 [nuclear factor] increases the expression of MYC [nuclear factor] by transcriptional regulation (indirect).
  Evidence (PMID 19653274; Homo sapiens): Expression of Lef-1 FL, but not the newly identified Lef-1 Deltaexon VI, induced the expression of the cell cycle regulating proteins c-myc and cyclin D1 in cooperation with beta-catenin and it enhanced cell proliferation
- HRAS (GTPase HRas) up-regulates BRAF by binding.
  Evidence (PMID 18098337; Homo sapiens): BRAF kinase is a downstream target of KRAS and activates the MAPK pathway.
  Evidence (PMID 7706312; Mus musculus, NIH-3T3 cell): Association of B-Raf with immobilized Ras occurred independently of prior stimulation of cells with serum, suggesting that primarily the production of GTP-Ras by mitogen stimulation is critical for the formation of B-Raf_GTP-Ras complexes.
- PRKCA (Protein kinase C alpha type) down-regulates CTNNB1 by phosphorylation at Ser33 (QQQSYLDsGIHSGAT).
  Evidence (PMID 25058461; Homo sapiens): As shown in Fig. 1 B, PKCalpha readily phosphorylated Ser33 and Ser37 / Thr41 on full-length beta-catenin (beta-catenin 1 - 781) and CTD deletion mutant (beta-catenin 1-682). To examine the effect of the armadillo repeats 1-5 on PKCalpha mediated beta-catenin degradation, DNA constructs expressing beta-catenin 1 - 781 and beta-catenin deletion mutants (beta-catenin 1-422 and beta-catenin 1-138) were transfected into HEK293 cells, followed by treatment with increasing concentrations of A23187 and CGK062, which are known activators of PKCalpha.
- PRKACA (cAMP-dependent protein kinase catalytic subunit alpha) up-regulates the activity of CTNNB1 by phosphorylation at Ser552 (QDTQRRTsMGGTQQQ).
  Evidence (PMID 16476742; Homo sapiens): In the present study, we have shown that (i) beta-catenin can be phosphorylated by protein kinase a (pka) in vitro and in intact cells at two novel sites, ser-552 and ser-675;(ii) phosphorylation by pka promotes the transcriptional activity (tcf/lef transactivation) of beta-catenin
- PRKACA up-regulates the activity of CREB1 [nuclear factor] by phosphorylation.
  Evidence (PMID 21902831; Homo sapiens, skeletal muscle): Phosphorylation of CREB by PKA allows it to initiate the transcription of genes that contain a CRE element, two of which are PAX3 and MYF5.
- ROCK1 (Rho-associated protein kinase 1) up-regulates the activity of MAPK8 by phosphorylation.
  Evidence (PMID 15068801; Homo sapiens): Instead, we found that rock activates jnk, which then phosphorylates c-jun and atf2 when bound to the c-jun promoter.
- MYC (Myc proto-oncogene protein) [nuclear factor] up-regulates Proliferation (phenotype) (indirect).
  Evidence (PMID 9552384; Homo sapiens): C-myc has emerged as one of the central regulators of mammalian cell proliferation.
  Evidence (PMID 7882978; Mus musculus, lens fiber): These observations indicate that continued late-stage expression of L-myc affected differentiation processes directly, rather than indirectly through deregulated growth control, whereas constitutive c-myc expression inhibited proliferative arrest, but did not appear to disturb differentiation.
- SMAD2/SMAD4 (complex: SMAD4, SMAD2) [nuclear factor] up-regulates the activity of AP1 (complex) [nuclear factor] by binding.
  Evidence (PMID 22926518; Homo sapiens): The activated TGFβ type I receptor kinase propagates the signal within the cell through phosphorylation of the receptor-regulated (R-)Smad proteins Smad2 and Smad3 at their extreme carboxyl-terminal serine residues.1, 2 The activated R-Smads then form heteromeric complexes with the common-partner (Co-)Smad, Smad4, and accumulate in the nucleus, where they can bind DNA and regulate gene expression. The Smads control gene expression in a cell type-specific manner by interacting with other proteins, such as AP-1, AP-2 and Ets transcription factors and specific co-activators and co-repressors.
- SMAD3/SMAD4 (complex: SMAD3, SMAD4) [nuclear factor] up-regulates the activity of AP1 (complex) [nuclear factor] by binding.
  Evidence (PMID 9732876; Homo sapiens): Smad3 and smad4 also act together with c-jun and c-fos to activate transcription in response to tgf-beta, through a tgf-beta-inducible association of c-jun with smad3 and an interaction of smad3 and c-fos
  Evidence (PMID 22926518; Homo sapiens): The activated TGFβ type I receptor kinase propagates the signal within the cell through phosphorylation of the receptor-regulated (R-)Smad proteins Smad2 and Smad3 at their extreme carboxyl-terminal serine residues.1, 2 The activated R-Smads then form heteromeric complexes with the common-partner (Co-)Smad, Smad4, and accumulate in the nucleus, where they can bind DNA and regulate gene expression. The Smads control gene expression in a cell type-specific manner by interacting with other proteins, such as AP-1, AP-2 and Ets transcription factors and specific co-activators and co-repressors.
- BRAF (Serine/threonine-protein kinase B-raf) up-regulates the activity of MEK1/2 (protein family) by phosphorylation.
  Evidence (PMID 21900390; Homo sapiens): BRAFV600E has been shown to initiate thyroid follicular cell transformation. The BRAFV600E mutation disrupts the hydrophobic interaction, enabling the BRAF kinase to fold into a catalytically active formation, resulting in an almost 500-fold increase in kinase activity. Mutant BRAF can dimerize and activate MEK without Ras activation.
  Evidence (PMID 8131746; Mus musculus): Activation of mek family kinases requires phosphorylation of two conserved ser/thr residueserine residues 218 and 222 of human mek1 are the primary sites for phosphorylation by c-raf.
- MAPK8 (Mitogen-activated protein kinase 8) up-regulates the activity of MYC [nuclear factor] by phosphorylation at Ser62 (LLPTPPLsPSRRSGL).
  Evidence (PMID 10551811; Homo sapiens, HEK-293 cell, HeLa cell): The jnk pathway is selectively involved in the c-myc-mediated apoptosis and that the apoptotic function of c-myc is directly regulated by jnk pathway through phosphorylation at ser-62 and ser-71.
- MAPK8 up-regulates the activity of JUN [nuclear factor] by phosphorylation at Ser73 (VGLLKLAsPELERLI).
  Evidence (PMID 8137421; Chlorocebus aethiops, COS-7 cell): JNK1 binds to the c-Jun transactivation domain and phosphorylates it on Ser-63 and Ser-73. The effect on AP-1 transcriptional activity results, in part, from enhanced phosphorylation of the c-Jun NH2-terminal activation domain.
- CREB1 (Cyclic AMP-responsive element-binding protein 1) [nuclear factor] up-regulates Survival (phenotype) (indirect).
  Evidence (PMID 20660310; Homo sapiens): beta-catenin/CBP-driven transcription is critical for maintenance of an undifferentiated/proliferative state
- CREB1 [nuclear factor] up-regulates Proliferation (phenotype) (indirect).
  Evidence (PMID 20660310; Mus musculus, lung): Beta-catenin/CBP-driven transcription is critical for maintenance of an undifferentiated/proliferative state
- AP1 (complex: FOS, JUN) [nuclear factor] up-regulates Proliferation (phenotype) (indirect).
  Evidence (PMID 9878062; Homo sapiens): AP‐1 proteins, including c‐Fos and c‐Jun, are prominent nuclear targets of growth factor induced signaling, making AP‐1 a candidate nuclear effector of growth factor induced proliferation.
- MEK1/2 (protein family: MAP2K2, MAP2K1) up-regulates ERK1/2 (protein family) by phosphorylation.
  Evidence (PMID 11971971; Homo sapiens): Mapk1 is phosphorylated by map2k1/mek1 and map2k2/mek2 on thr-185 and tyr-187 in response to external stimuli like insulin or ngf. Both phosphorylations are required for activity.
- JUN (Transcription factor Jun) [nuclear factor] up-regulates Cell_migration (phenotype) (indirect).
  Evidence (PMID 23151663; Homo sapiens): Planar cell polarity (PCP) signalling is prominently involved in the regulation of cell polarity, cell motility and morphogenetic movements, throught the activation of JUN transcription factor.
- JUN [nuclear factor] up-regulates Proliferation (phenotype) (indirect).
  Evidence (PMID 9878062; Homo sapiens): Functional data suggest that c-Jun is not merely a target for activation by many of the extracellular stimuli, but that it plays a role in mediating the cellular response. In the case of growth control, three lines of evidence suggest that the transcription factor AP-1, which is composed of Fos–Jun and Jun–Jun dimers, mediates cell proliferation in response to external growth signals in the form of peptide growth factors.
- JUN [nuclear factor] down-regulates Apoptosis (phenotype) (indirect).
  Evidence (PMID 12553907; Mus musculus): In contrast, c-Jun is required for the survival of liver tumor cells. Reduced tumor formation strictly correlated with high apoptotic indices in c-Jun-deficient tumors, suggesting that increased apoptosis in c-Jun-deficient liver tumors is the primary cause for impaired tumorigenesis.
- ERK1/2 (protein family: MAPK3, MAPK1) up-regulates Proliferation (phenotype) (indirect).
  Evidence (PMID 24743741; Homo sapiens): Activation of PDGFRα stimulates proliferation of PDGFRα(+) cells through PI3K-Akt and MEK2-MAPK signaling pathways, and aberrant accumulation of PDGFRα(+) cells was conspicuous in muscles of patients with both genetic and non-genetic muscle diseases.
  Evidence (PMID 19819937; Homo sapiens): In addition to the JAK2–STAT5 pathway, the Ras GTPase–extracellular signal-regulated kinase (Ras–ERK) pathway has also been implicated in signaling of IL-5 and is important for IL-5-dependent cell survival, proliferation and differentiation of eosinophils.
  Evidence (PMID 20219869; Mus musculus): Furthermore, stimulation of myoblasts with CCL2, CCL3, or CCL4 was sufficient to induce phosphorylation and activation of ERK1/2. This outcome may be functionally important because ERK1/2 activation is a component of the pathway through which many mitogenic growth factors can stimulate cell proliferation.

Genes: ABCB1, ADCY1, ADCY10, ADCY2, ADCY3, ADCY4, ADCY5, ADCY6, ADCY7, ADCY8, ADCY9, ADRA1A, ADRB2, AKT1, AKT2, AKT3, APC, AVPR1A, AXIN1, BRAF, CHRM3, CREB1, CTNNB1, CXCL12, CXCR4, DVL1, EGFR, FOS, FZD1, FZD10, FZD2, FZD3, FZD4, FZD5, FZD6, FZD7, FZD8, FZD9, GAB1, GCG, GCGR, GNA11, GNA12, GNA13, GNA14, GNA15, GNAI1, GNAI2, GNAI3, GNAQ, GNAS, GPER1, GRB2, GSK3B, GSTA1, HGF, HMOX1, HRAS, IGF1R, IGF2, JUN, KEAP1, LEF1, LPAR6, LRP5, LRP6, MAP2K1, MAP2K2, MAPK1, MAPK3, MAPK8, MET, MYC, NFE2L2, NQO1, PDPK1, PIK3CA, PIK3R1, PLCB1, PRKACA, PRKCA, PTCH1, PTEN, RHOA, ROCK1, SHH, SMAD2, SMAD3, SMAD4, SMO, SOS1, SSTR2, SSTR5, TCF4, TERT, TGFA, TGFB1, TGFB2, TGFB3, TGFBR1, TGFBR2, WNT1, WNT10A, WNT10B, WNT11, WNT16, WNT2, WNT2B, WNT3, WNT3A, WNT4, WNT5A, WNT5B, WNT6, WNT7A, WNT7B, WNT8A, WNT8B, WNT9A, WNT9B